A pathway in Pan troglodytes.

Steps of the pathway (the order is not curated; it follows the arrows of the diagram):
1. MA -- EGFR
2. PLCG1 -- EGFR
3. CAV2 leads to NCK1
4. CAV2 leads to RASA1
5. DOK2 leads to RASA1
6. HTT leads to HIP1 (LOC463479)
7. HRAS leads to RAF1
8. RAF1 leads to RAF1 (dashed line)
9. SH3KBP1 leads to SH3GL2
10. SH3KBP1 -- ITCH
11. SH3KBP1 leads to ASAP1
12. CRK leads to SOS1
13. CBLB leads to EGFR
14. CBLB leads to PLCG1
15. EPN1 leads to EPS15L1
16. PTPN6 leads to CTNND1
17. PTPN6 leads to PTPN6
18. TNK2 leads to CDC42
19. TNK2 leads to MCF2
20. GRB2 leads to MAP3K1
21. MAP3K1 leads to MAP2K1
22. MAP2K1 leads to MAP2K1
23. MAP2K1 leads to MAPK14
24. PTPN11 leads to PXN
25. GAB1 leads to GAB1 (dashed line)
26. GAB1 leads to PTPN11
27. STAT3 leads to PTK2B
28. STAT1 leads to STAT3
29. PIK3C2B leads to PTPN11
30. PIK3C2B leads to PIK3R1
31. STAT3 leads to NDUFA13
32. STAT3 leads to STAT3 (dashed line)
33. STAT1 leads to STAT1 (dashed line)
34. STAT1 leads to STAT1
35. RIPK1 leads to MAP3K14
36. MAP3K3 leads to MAP3K3
37. STAT5A leads to STAT5A (dashed line)
38. PLD2 leads to STXBP1
39. MAP3K2 leads to MAP3K2 (dashed line)
40. PLD1 leads to STXBP1
41. MAPK7 leads to GJA1
42. MAPK7 leads to YWHAB
43. MAPK7 leads to PTPRR
44. PTPRR leads to MAPK7
45. CY leads to STAT3
46. CY leads to NU
47. D leads to DUSP1
48. DUSP1 leads to DUSP1 (dashed line)
49. MAP2K7 leads to MAPK8
50. MAPK1 leads to CASP9
51. MAPK3 -- GAB1
52. MAPK3 leads to MAPK14
53. AKT1 -- STAT1
54. AKT1 leads to FOXO1
55. MA leads to MAPK1
56. SMAD2 leads to SMAD2 (dashed line)
57. SMAD3 leads to SMAD3 (dashed line)
58. RPS6KA3 leads to RPS6KA3 (dashed line)
59. APPL1 leads to RBBP7
60. APPL1 leads to APPL1 (dashed line)
61. APPL2 leads to MTA2
62. MA leads to ELK1
63. JUND leads to FOS
64. JUN -- JUND
65. JUN leads to SP1
66. KLF11 leads to SIN3A
67. TGIF1 leads to LOC464259
68. PM leads to EN
69. PM leads to CY
70. CY leads to PM
71. USP6NL leads to RAB5A
72. RALBP1 leads to REPS1
73. RALBP1 leads to REPS2
74. RALBP1 leads to RALB
75. ARF4 leads to ARF4 (dashed line)
76. SPRY2 leads to PLSCR1
77. PLCG2 leads to PLCG2 (dashed line)
78. PRKCA leads to PRKCA (dashed line)
79. PRKCA leads to PLD2
80. PRKCA leads to PLD1
81. PRKCB1 leads to PEBP1
82. PRKCG leads to PEBP1
83. STAT2 leads to STAT2 (dashed line)
84. MAP3K4 leads to RAC1
85. MAP3K4 leads to CDC42
86. PM leads to NU
87. ELF3 leads to ELF3 (dashed line)
88. EEF1A1 leads to EEF1A1 (dashed line)
89. EEF1A1 leads to ZNF259 (ZPR1)
90. ZNF259 (ZPR1) leads to ZNF259 (ZPR1) (dashed line)
91. NU leads to CY
92. LOC459737 (HAT1) leads to HIST3H3
93. MAP2K2 leads to MAP2K2

Also drawn, without a connecting line: PIK3R3; PIK3CA; PIK3CB; PIK3CD; PIK3CG

Gene products (175): EGF, RAF1, HRAS, NRAS, KRAS, SHOC2, PIK3R1, MAP3K2, GRB14, GRB2, GRB10, MAP3K3, SOS1, GRB7, PIK3R2, SHC1, PIK3R3, PIK3CA, PIK3CB, PIK3CD, PIK3CG, GAB1, GAB2, JAK1, STAT1, JAK2, STAT3, STAT5A, STAT2, STAT5B, MAP2K1, PRKCA, MAP3K1, PRKCZ, PRKD1, PRKCI, PRKCG, MAP2K2, MAP2K3, MAP2K5, MAP3K4, VAV1, VAV3, VAV2, MAPK7, MAPK1, MAPK3, ELK4, ELK1, MAPK8, MAP2K7, PTPRR, GJA1, YWHAB, WNK1, EGFR, KRT7, LOC743020, KRT17, KRT18, SNRPD2, EPPK1, PLEC, PTPN12, PLSCR1, ERRFI1, DOK2, PITPNA, CBLC, CBLB, PLD2, PLD1, EPS15, EPS8, HTT, PIK3C2B, SH3BGRL, CSK, REPS2, RALBP1, RALB, REPS1, TNK2, ABI1, SOS2, DNM1, SH3GL3, CDC42, SPRY2, JUND, FOS, CEBPA, MYC, CEBPB, PEBP1, KLF11, SIN3A, TGIF1, LOC464259, SH3KBP1, SH3GL2, JUN, SP1, AKT1, PTPN5, SNCA, RPS6KA1, RPS6KA3, RPS6KA2, AP2A1, WASL, CEACAM1, EEF1A1, APPL1, APPL2, MTA2, EPS15L1, EPN1, LOC463479, RFXANK, MAPK14, TNIP1, RBBP7, ASAP1, STXBP1, CTNND1, PKN2, PAK1, SH2D3C, BCAR1, CASP9, RPS6KA5, SMAD2, SMAD3, ATF1, CREB1, FOXO1, PXN, ELF3, HAT1, CAMK2A, ITCH, ARAF, MCF2, ZPR1, PLCG1, PLCG2, PTPN6, SRC, CBL, CRK, CRKL, NDUFA13, RAC1, PTK2B, CAV1, CAV2, NCK1, NCK2, GIT1, RGS16, SOCS1, SOCS3, INPPL1, RAB5A, USP6NL, ARF4, RIPK1, MAP3K14, RALGDS, RASA1, PTK6, PRKAR1A, PTPN11, DUSP1

Pathway name: EGFR1 signaling pathway
Organism: Pan troglodytes. WikiPathways WP860.
This pathway was inferred from Homo sapiens pathway WP437(r21600)] with a 78% conversion rate.
Classified as: epidermal growth factor/neuregulin signaling pathway

The androgen receptor is a member of the nuclear receptor family of ligand activated transcription factors. These receptors bind to steroid hormones, thyroid hormone, retinoids and vitamin D among others, dimerize and bind to DNA. Its ligands include testosterone, dehydroepiandrosterone and androstenedione. Stimulation of the receptor activates the SMAD signaling module.

Source: http://www.netpath.org/pathways?path_id=NetPath_4

NetPath 4; cellmap:4 - EGFR1 Signaling Pathway.This cancer signaling pathway is available at Cancer Cell Map (http://cancer.cellmap.org) and NetPath (http://www.netpath.org) and is part of a collaborative project between the Computational Biology Center at Memorial Sloan-Kettering Cancer Center (http://cbio.mskcc.org), PandeyLab at Johns Hopkins University (http://pandeylab.igm.jhmi.edu) and Institute of Bioinformatics (http://www.ibioinformatics.org).  If you use this pathway, you must cite the Cancer Cell Map and NetPath websites until the pathway is published.

http://cancer.cellmap.org; http://www.netpath.org

Diagram labels: Accession Number : NetPath 4; cellmap:4; Receptor; Ligand; Molecule in the pathway; Proteins in a complex interaction; Enzyme complex; (Protein-protein interaction); Reaction through unknown mechanisms/molecules; Autophosphorylation; Autodephosphorylation; Acetylation; Deacetylation; Glycosylation; Methylation; Demethylation; Palmitoylation; Phosphorylation; Dephosphorylation; Proteolytic cleavage; Sumoylation; Desumoylation; Ubiquitination; Deubiquitination; Activation; Inhibition; Recruitment; Control; Translocation; Cytoplasm; Extracellular; Endosome; Endoplasmic reticulum; Golgi apparatus; Mitochondrion; Nucleus; Plasma membrane
References:
- Hornberg JJ et al. (2005) Control of MAPK signalling: from complexity to what really matters. Oncogene. PMID 16007170